GIPR signalling
Organism: Homo sapiens
Source: CellChatDB v2

Ligand -> receptor pairs (+ joins subunits):
1. GCG -> GIPR (secreted signaling; KEGG: hsa04080)
2. GIP -> GIPR (secreted signaling; KEGG: hsa04080)

Ligand-side genes: GCG (Pro-glucagon); GIP (Gastric inhibitory polypeptide)
Receptor genes: GIPR (Gastric inhibitory polypeptide receptor)